Type: protein
Organism: Homo sapiens

Targets:
[this protein] up-regulates the activity of BDKRB2 by binding; regulator modified by cleavage:Arg381;Arg389. PMID 28966616
[this protein] up-regulates the activity of GPIb-IX-V complex (complex) by binding. PMID 25297919

Regulator: KNG1
Identifier: P01042
Protein name: Kininogen-1